fumaric acid
Rattus norvegicus, Comparative Toxicogenomics Database, MeSH C032005

Effects on cell and tissue processes:
- [ammonium 2,3,3,3-tetrafluoro-2-(heptafluoropropoxy)-propanoate affects carboxylic acid metabolic process] which results in decreased abundance of fumaric acid, in Liver (PMID 38583503)
- [Clay affects fumarate metabolic process] which results in increased abundance of fumaric acid, in Liver (PMID 34517062)
- [Clay affects fumarate metabolic process] which results in increased abundance of fumaric acid, in Kidney (PMID 34517062)
- [ershiwuwei shanhu affects fumarate metabolic process] which results in increased abundance of fumaric acid, in Liver (PMID 34517062)
- [ershiwuwei shanhu affects fumarate metabolic process] which results in increased abundance of fumaric acid, in Kidney (PMID 34517062)
- [Vitamin E affects regulation of metabolic process] which results in increased abundance of fumaric acid, in Serum (PMID 28923436)
